A biosynthetic gene cluster
Organism: Rhodobacter sphaeroides (NCBI taxon 1063)
Biosynthetic class: terpene
Locus: S71770.1
Annotation: completeness unknown, quality questionable.

Genes, in cluster order
- crtI (AAB31138.1; 518 aa, + strand): phytoene desaturase. predicted role: biosynthetic, additional
- crtB (AAB31139.1; 355 aa, + strand): phytoene synthase. predicted role: biosynthetic; domains phytoene_synt

References: PMID 8021167

This cluster makes carotenoid (MIBiG BGC0000647).

Compounds
- carotenoid: C46H90O6, 738.6737 Da; SMILES C[C@H](CCCCC(C)CCC[C@@H](C)CCCC(C)CCC=C(C)C)CCC[C@H](C)CCC[C@H](C)CCCC(C)(C)O[C@@H]1[C@@H]([C@H]([C@@H]([C@H](O1)CO)O)O)O; database ids pubchem:446841